p-Amino-N,N-dimethylaniline (cpd02581) in ModelSEED biochemistry

formula C8H12N2, charge 0, mass 136.0; SMILES CN(C)c1ccc(N)cc1; InChIKey BZORFPDSXLZWJF-UHFFFAOYSA-N

Synonyms: N,N-dimethyl-1,4-phenylenediamine; N,N-dimethyl-p-phenylenediamine; DMPD; N,N'-dimethyl-p-phenylenediamine; N,N-Dimethyl-1,4-phenylenediamine; N,N-Dimethyl-p-phenylenediamine; N,N-dimethylbenzene-1,4-diamine; dimethyl-4-phenylenediamine

KEGG C04203; MetaCyc CPD0-1148; ChEBI 15783

Formed in:
- 2 NADH + 2 H+ + Methyl red <=> 2 NAD + Anthranilate + p-Amino-N,N-dimethylaniline (rxn26314, EC 1.7.1.17, 1.7.1.6)
Consumed in:
- NADP + Aniline + p-Amino-N,N-dimethylaniline <=> NADPH + 3 H+ + Methyl yellow (rxn03977, EC 1.7.1.6)
- 2 NADP + Aniline + p-Amino-N,N-dimethylaniline <=> 2 NADPH + 2 H+ + Methyl yellow (rxn14023, EC 1.7.1.6)
- 2 NADP + Aniline + p-Amino-N,N-dimethylaniline <=> 2 NADPH + 2 H+ + 4-(dimethylamino)azobenzene (rxn49049)